Coenzyme A biosynthesis in Helicobacter pylori (strain ATCC 700392 / 26695) (Campylobacter pylori)

Class: Cofactor biosynthesis

Sub-pathway: CoA from (R)-pantothenate
Step 1 of 5: Type III pantothenate kinase, gene coaX (HP_0862), UniProt O25533, EC 2.7.1.33
  (R)-pantothenate + ATP = (R)-4'-phosphopantothenate + ADP + H(+) [RHEA:16373]
  Cofactors: NH4(+), K(+)
  Regulation: Not regulated by feedback inhibition by CoA and its thioesters as described for many other pantothenate kinases. Not inhibited by N-pentylpantothenamide (N5-Pan), and this compound cannot act as a substrate either.
  Location: Cytoplasm
  Function: Catalyzes the phosphorylation of pantothenate (Pan), the first step in CoA biosynthesis. Can also utilize CTP or GTP instead of ATP as a phosphoryl donor, albeit to a lesser extent.
Step 4 of 5: Phosphopantetheine adenylyltransferase, gene coaD (HP_1475), UniProt O26010, EC 2.7.7.3
  (R)-4'-phosphopantetheine + ATP + H(+) = 3'-dephospho-CoA + diphosphate [RHEA:19801] PMID:24040220
  Cofactors: Mg(2+)
  Regulation: Tightly binds to CoA, which is presumably a feedback inhibitor (PubMed:21527250). Potently inhibited by D-amethopterin, which simultaneously occupies the 4'-phosphopantetheine- and ATP-binding sites; following treatment with D-amethopterin, H.pylori exhibits morphological characteristics associated with cell death, showing that D-amethopterin displays antimicrobial activity (PubMed:24040220).
  Location: Cytoplasm
  Evidence for the pathway: by sequence model
Step 5 of 5: Dephospho-CoA kinase, gene coaE (HP_0831), UniProt O25502, EC 2.7.1.24
  3'-dephospho-CoA + ATP = ADP + CoA + H(+) [RHEA:18245]
  Location: Cytoplasm
  Evidence for the pathway: by sequence model
